A compound

Properties
- Formula: C5H11N
- Exact mass: 85.0891
- Mol weight: 85.15

Reactions
- (E,E)-Piperoyl-CoA + this compound <=> CoA + Piperine (R03994, EC 2.3.1.145)
- Piperideine <=> this compound (R09052)

Pathways
- Tropane, piperidine and pyridine alkaloid biosynthesis (map00960)
- Protein digestion and absorption (map04974)

The compound described above: Piperidine
KEGG compound C01746
Also called: Azacyclohexane; Hexahydropyridine

Cross-references
- CAS: 110-89-4
- PubChem: 4880
- PDB-CCD: PIP[PDBj]
- NIKKAJI: J2.884C
